Organism: Homo sapiens
Source: CORUM
Cell line: HEK-293 cells
Purification: coimmunoprecipitation; fluorescent resonance energy transfer
Reference: PMID 12888550

Subunits (2):
- ADRA1A (adrenoceptor alpha 1A): Alpha-1A adrenergic receptor
- ADRA1B (adrenoceptor alpha 1B): Alpha-1B adrenergic receptor

Complex: ADRA1A-ADRA1B complex
Functions: G protein-coupled receptor signaling pathway; adrenergic receptor signaling pathway
